MNXR174574: Mg2+-ATPase

Reaction: H(+) [side 1] + PE(16:1(9Z)/18:3(9Z,12Z,15Z)) [side 2] + ADP [side 1] + phosphate [side 1] = PE(16:1(9Z)/18:3(9Z,12Z,15Z)) [side 1] + ATP [side 1] + H2O [side 1]
Mass and charge balanced. Transport between compartments.
Compounds:
- H(+) (MNXM1; mnx:PROTON), H, charge 1, SMILES [H+]
- PE(16:1(9Z)/18:3(9Z,12Z,15Z)) (MNXM32516; chebi:182029), C39H70NO8P, charge 0, SMILES CC/C=C\C/C=C\C/C=C\CCCCCCCC(=O)O[C@H](COC(=O)CCCCCCC/C=C\CCCCCC)COP(=O)(O)OCCN
- ADP (MNXM40333; chebi:456216), C10H12N5O10P2, charge -3, SMILES NC1=NC=NC2=C1N=CN2[C@@H]1O[C@H](COP(=O)([O-])OP(=O)([O-])[O-])[C@@H](O)[C@H]1O
- phosphate (MNXM9; chebi:43474), HO4P, charge -2, SMILES [H]OP(=O)([O-])[O-]
- ATP (MNXM3; chebi:30616), C10H12N5O13P3, charge -4, SMILES NC1=NC=NC2=C1N=CN2[C@@H]1O[C@H](COP(=O)([O-])OP(=O)([O-])OP(=O)([O-])[O-])[C@@H](O)[C@H]1O
- H2O (WATER; mnx:WATER), H2O, charge 0, SMILES [H]O[H]
EC numbers: 3.6.3.1 (Transferred entry: 7.6.2.1)

The same reaction in each source database:
- ModelSEED rxn18247 (Mg2+-ATPase; 3.6.3.1-RXN.ce.metaexp.CPD-8288_CPD-8288; ATP phosphohydrolase (phospholipid-flipping); aminophospholipid-transporting ATPase; flippase; phospholipid-translocating ATPase): H2O [inside] + ATP [inside] + 1-(9Z-hexadecenoyl)-2-(9Z,12Z,15Z-octadecatrienoyl)-sn-glycero-3-phosphoethanolamine [inside] = ADP [inside] + Phosphate [inside] + H+ [inside] + 1-(9Z-hexadecenoyl)-2-(9Z,12Z,15Z-octadecatrienoyl)-sn-glycero-3-phosphoethanolamine [outside]
